The cellular trafficking of CD1 molecules
CD1-Restricted T Cells at the Crossroad of Innate and Adaptive Immunity. Catia S. Pereira, et al. J Immunol Res. 2016;2016:2876275. PMC5192300, F2

The cellular trafficking of CD1 molecules. After synthesis, CD1 molecules associate with β2-microglobulin in the endoplasmic reticulum. Then, they traffic to the trans-Golgi network, where they are glycosylated and follow to the plasma membrane (solid arrows). There, CD1 molecules are internalized by the endocytic pathway, where most of the loading occurs. The different CD1 isoforms localize in different endocytic compartments. The loaded CD1 molecules then traffic to the plasma membrane, where they activate T cells (dashed arrows). EE: early endosome; LE: late endosome; hCD1d: human CD1d; mCD1d: mouse CD1d.

Candidate Homo sapiens genes, from OCR of the figure and alias matching: CD1D, CD1C, CD1A
